Organism: Pseudomonas aeruginosa PAO1
Location: Cytoplasmic
Specific function: transaminase activity, pyridoxal phosphate binding, catalytic activity

## Gene Ontology
Function: transaminase activity; pyridoxal phosphate binding; catalytic activity

Protein: probable aminotransferase (PA0221)